Working model
Poly(ADP-ribosylation) of P-TEFb by PARP1 disrupts phase separation to inhibit global transcription upon DNA damage. Huanyi Fu, et al. Nat Cell Biol. ;24(4):513-525. PMC9035116, F10

A model illustrating how the PARP1-CycT1 signaling pathway senses base lesions or strand breaks caused by certain DNA damaging agents and induces CycT1 PARylation to inhibit P-TEFb phase separation and P-TEFb-dependent Pol II elongation.
